MNXR197884: O-demethylpuromycin O-methyltransferase

Reaction: S-adenosyl-L-homocysteine (MNXM1102167) + H(+) (MNXM1) + puromycin (MNXM733828) = S-adenosyl-L-methionine (MNXM1363767) + O-demethylpuromycin (MNXM1371780)
Mass and charge balanced.
Compounds:
- S-adenosyl-L-homocysteine (MNXM1102167; chebi:57856), C14H20N6O5S, charge 0, SMILES NC1=NC=NC2=C1N=CN2[C@@H]1O[C@H](CSCC[C@H]([NH3+])C(=O)[O-])[C@@H](O)[C@H]1O
- H(+) (MNXM1; mnx:PROTON), H, charge 1, SMILES [H+]
- puromycin (MNXM733828; chebi:60255), C22H30N7O5, charge 1, SMILES COC1=CC=C(C[C@H]([NH3+])C(=O)N[C@H]2[C@@H](O)[C@H](N3C=NC4=C3N=CN=C4N(C)C)O[C@@H]2CO)C=C1
- S-adenosyl-L-methionine (MNXM1363767; chebi:59789), C15H23N6O5S, charge 1, SMILES C[S+](CC[C@H]([NH3+])C(=O)[O-])C[C@H]1O[C@@H](N2C=NC3=C2N=CN=C3N)[C@H](O)[C@@H]1O
- O-demethylpuromycin (MNXM1371780; metacycM:O-DEMETHYLPUROMYCIN), C21H28N7O5, charge 1, SMILES CN(C)C1=NC=NC2=C1N=CN2[C@H]1O[C@@H](CO)[C@H](NC(=O)C([NH3+])CC2=CC=C(O)C=C2)[C@@H]1O
EC numbers: 2.1.1.38 (O-demethylpuromycin O-methyltransferase)

The same reaction in each source database:
- MetaCyc 2.1.1.38-RXN: S-adenosyl-L-methionine + O-demethylpuromycin => H+ + S-adenosyl-L-homocysteine + puromycin
